MNXR112761: dTDP-beta-L-rhodosamine:aklavinone 7-alpha-L-rhodosaminyltransferase

Reaction: aclacinomycin T + dTDP + 2 H(+) = dTDP-beta-L-rhodosamine + aklavinone
Mass and charge balanced.
EC numbers: 2.4.1.-; 2.4.1.326 (aklavinone 7-L-rhodosaminyltransferase)

The same reaction in each source database:
- KEGG R09331 (dTDP-beta-L-rhodosamine:aklavinone 7-alpha-L-rhodosaminyltransferase): Aklavinone + dTDP-beta-L-rhodosamine <=> Aclacinomycin T + dTDP
- MetaCyc RXN-14853: aklavinone + dTDP-beta-L-rhodosamine => aclacinomycin T + dTDP + H+
- Rhea 41564: dTDP-beta-L-rhodosamine + aklavinone = aclacinomycin T + dTDP + 2 H(+)
- ModelSEED rxn16172 (dTDP-L-rhodosamine:aklavinone L-rhodosaminyltransferase; R09331): Aklavinone + dTDP-L-rhodosamine = dTDP + Aclacinomycin T
